Relations of Homo sapiens CTH in Comparative Toxicogenomics Database, through Pathway Commons
Pathway Commons computed the links between genes from records about chemicals. Many just mean that two genes share a chemical or a treatment in the cited papers.

CTH catalyses a step that precedes the step catalysed by CBS [PMID 6456763, 10052942, 10212249, 11524006, 18029544, 19261609 and 2 more].
CTH changes the state of CASP3 [PMID 18029544, 26422756].
CTH controls production of hydrogen sulfide [PMID 18029544, 19261609, 23600844].
CTH has its expression controlled by BRCA1 [PMID 25522274]; NOG [PMID 27188386]; SP1; TGFB1 [PMID 30165855]; TLR4 [PMID 29128401].
CTH has its state changed by ABCC1 [PMID 12018890, 23052202, 26598702]; AQP9 [PMID 15336539, 16968895, 19100828, 23563754, 25953102, 26598702]; CSF3 [PMID 22940758, 26598702]; SLC2A1 [PMID 17064664, 26598702].
CTH is affected by (-)-demecolcine [PMID 23649840]; 1-nitropyrene [PMID 19041380]; 17beta-estradiol [PMID 30165855]; 2,3,7,8-tetrachlorodibenzodioxine [PMID 20106945, 21632981]; AM-251 [PMID 16500647]; Arsenic Trioxide [PMID 19417148, 26598702, 26705709]; CGP 52608 [PMID 28238834]; Copper [PMID 20971185]; Delta(9)-tetrahydrocannabinol [PMID 26504004]; Lactic Acid [PMID 30851411]; N-methyl-4-phenylpyridinium [PMID 22776087, 24810058]; O-methyleugenol [PMID 32234424]; Rosiglitazone [PMID 25572481, 25596134]; Silver [PMID 26014281]; T-2 toxin [PMID 34581912]; Tungsten carbide [PMID 18078969, 23052192]; Vincristine [PMID 23649840]; acrylamide [PMID 32763439]; adefovir pivoxil [PMID 25596134]; aflatoxin B1 [PMID 19770486, 20106945, 21632981, 21641981, 22100608, 27153756]; all-trans-retinoic acid [PMID 33167477]; aristolochic acid A [PMID 33212167]; arsenite(3-) [PMID 22959463]; benzene [PMID 20359517]; benzo[a]pyrene [PMID 20106945, 21632981, 32234424].
CTH is affected by benzo[a]pyrene diol epoxide I [PMID 20018196]; bexarotene [PMID 17178900]; bisphenol A [PMID 30903817]; butyric acid [PMID 34581912]; cadmium dichloride [PMID 25596134]; cannabidiol [PMID 26504004]; carbamazepine [PMID 24752500, 25979313]; chloroacetaldehyde [PMID 25596134]; cisplatin [PMID 19561079, 27594783]; clodronic acid [PMID 25596134]; cobalt atom [PMID 18078969, 23052192]; cobalt dichloride [PMID 19376846, 22941251]; copper(II) sulfate [PMID 19549813]; cyclosporin A [PMID 19159671, 20106945, 21632981, 22147139, 25562108, 25596134 and 1 more]; deguelin [PMID 33512557]; dichloromethane [PMID 20359517]; diclofenac [PMID 24752500]; dimethyl sulfoxide [PMID 24834073]; dimethylarsinous acid [PMID 23487506]; dioxygen [PMID 20880076, 25596134, 28157488]; disulfiram [PMID 34242567]; dorsomorphin [PMID 27188386]; entinostat [PMID 26272509]; ethyl methanesulfonate [PMID 23649840]; ethylbenzene [PMID 20359517].
CTH is affected by fenofibrate [PMID 25596134]; formaldehyde [PMID 17938736, 23649840, 27664576]; hydrogen peroxide [PMID 34581912]; hydroquinone [PMID 31256213]; ifosfamide [PMID 25596134]; indometacin [PMID 17401462]; irinotecan [PMID 18927307]; isotretinoin [PMID 20436886]; ivermectin [PMID 32959892]; leflunomide [PMID 28988120]; lipopolysaccharide [PMID 21308383, 29128401]; mercury dibromide [PMID 26272509, 27188386]; methyl methanesulfonate [PMID 23649840]; methylmercury chloride [PMID 28001369]; motexafin gadolinium [PMID 16357179]; naphthoquinone [PMID 23811387]; nickel dichloride [PMID 17312168, 30055191]; nickel sulfate [PMID 22714537]; o-xylene [PMID 20359517]; ochratoxin A [PMID 23358140, 30559759]; p-chloromercuribenzoic acid [PMID 26272509, 27188386]; paracetamol [PMID 21420995, 26690555, 29067470, 29246445, 33387578]; paraquat [PMID 30265375]; perfluorononanoic acid [PMID 32588087]; phenobarbital [PMID 19159669].
CTH is affected by pinostrobin [PMID 37777166]; potassium bromate [PMID 30559759]; progesterone [PMID 21795739]; prothioconazole [PMID 35048155]; rotenone [PMID 19304788, 24810058]; silicon dioxide [PMID 25351596, 25895662]; sodium arsenite [PMID 18812580, 23876855, 34032870]; sunitinib [PMID 31533062]; tebufenpyrad [PMID 33512557]; thapsigargin [PMID 29453283]; thifluzamide [PMID 33512557]; toluene [PMID 20359517]; torcetrapib [PMID 23228038]; trichloroethene [PMID 20359517, 33387578]; tunicamycin [PMID 15458575, 22378314, 29453283]; urethane [PMID 28818685]; valproic acid [PMID 23179753, 25979313, 27188386, 28001369, 29154799]; zinc acetate [PMID 16357179]; zoledronic acid [PMID 24714768, 25596134].
CTH is in a complex with RORA; SP1.